HCO3 equilibration reaction in an organism that the file does not name
Subsystem of OptFlux repository model iAK692, a genome-scale metabolic model of an organism that the file does not name. It holds 2 reactions and 1 gene.

reaction | equation | compartment | EC | gene rule | PMID
SP0504 | H2O + CO2 → H2CO3 | cytosol | 4.2.1.1 | SPLC1_S220070 | -
SP0505 | HCO3- + H+ → H2O + CO2entry | cytosol | 4.2.1.1 | SPLC1_S220070 | -